# B4galt2, UDP-Gal:betaGlcNAc beta 1,4- galactosyltransferase, polypeptide 2 (Mus musculus)

Lipid-related gene in the LIPID MAPS Proteome Database (LMP005241). Gene ID 53418. UniProt Q9Z2Y2.

Synonyms: Ggtb2
Map Location: 4 4 D1
GO function: transferase activity, transferring glycosyl groups (IEA)
GO process: carbohydrate metabolic process (IEA)
Domains: Beta-1,4-galactosyltransferase; Galactosyltransferase, C-terminal; Galactosyltransferase, N-terminal; Nucleotide-diphospho-sugar transferases